Organism: Mus musculus
Source: PhosphoSitePlus regulatory sites

Modified sites with a known effect (1):
- T560 phosphorylation: TSEPVQLtPDDEDVI | domain Pkinase_C | function: activity, induced; enzymatic activity, induced | PMID 15665819; 23354168

Protein: Prkcz (protein kinase C, zeta)
Protein type: EC 2.7.11.13; KINASE; Kinase, protein; Protein kinase, AGC; Protein kinase, Ser/Thr (non-receptor)
UniProt: Q02956
